MNXR163818: palmitate:holo-[(hydroxy)phthioceranic acid synthase] ligase

Reaction: Palmitoyl-[(hydroxy)phthioceranic acid synthase] + diphosphate + AMP = hexadecanoate + Peptidyl-carrier protein + ATP
Not balanced or not checked.
EC numbers: 6.2.1.57 (long-chain fatty acid adenylase/transferase FadD23)

The same reaction in each source database:
- KEGG R12398 (palmitate:holo-[(hydroxy)phthioceranic acid synthase] ligase): ATP + Hexadecanoic acid + Peptidyl-carrier protein <=> AMP + Diphosphate + Palmitoyl-[(hydroxy)phthioceranic acid synthase]
